# NXF1-NXT1 mRNA nuclear export factor complex
Organism: Drosophila melanogaster
Complex Portal accession: CPX-8930
Also called: NXF1-p15 mRNA nuclear export complex
Assembly: Heterodimer

Mediates the export of bulk mRNA through direct interactions with both the mRNA cargo and nuclear pore proteins that contain characteristic phenylalanine-glycine repeating sequence motifs (FG-nucleoporins).

Gene Ontology: nuclear RNA export factor complex (GO:0042272); mRNA export from nucleus (GO:0006406); mRNA binding (GO:0003729); nucleus (GO:0005634)

Components:
1. sbr (Nuclear RNA export factor 1, UniProt Q9U1H9), 1 copy
2. Nxt1 (NTF2-related export protein, UniProt Q9V3H8), 1 copy

Evidence: physical interaction evidence used in manual assertion (ECO:0000353); wwpdb:6IHJ
References: PMID 31570835, PMID 11780633